# FOXO3 (forkhead box O3)

Organism: Homo sapiens
Source: TRRUST v2
Content: regulatory links found by sentence-based text mining and checked by hand

Activated targets (8):
- GALT (galactose-1-phosphate uridylyltransferase): PMID 17975019
- TXNIP (thioredoxin interacting protein): PMID 20656682
- SIRT1 (sirtuin 1): PMID 23525956
- SIRT6 (sirtuin 6): PMID 20816089
- TNFSF10 (TNF superfamily member 10): PMID 23630076
- AR (androgen receptor): PMID 16061480, 17522055
- BCL6 (BCL6 transcription repressor): PMID 15509806
- FASLG (Fas ligand): PMID 11756562

Repressed targets (3):
- CCND2 (cyclin D2): PMID 15509806
- FOXM1 (forkhead box M1): PMID 19276163
- MYOCD (myocardin): PMID 18772130

Targets, direction not stated (7):
- CDKN2B (cyclin dependent kinase inhibitor 2B): PMID 19419955
- VEGFA (vascular endothelial growth factor A): PMID 21860419
- VEGFB (vascular endothelial growth factor B): PMID 21860419
- BBC3 (BCL2 binding component 3): PMID 21654193
- BIRC5 (baculoviral IAP repeat containing 5): PMID 22056878
- PIK3CA (phosphatidylinositol-4,5-bisphosphate 3-kinase catalytic subunit alpha): PMID 19299143
- BCL2L11 (BCL2 like 11): PMID 21654193
